Pathway figure: Model outlining biomarkers and pathways between CTCs and PMN-MDSCs interactions (CTC/PMN-MDSC cluster) isolated from blood of metastatic cancer patients
Paper: PMN-MDSCs Enhance CTC Metastatic Properties through Reciprocal Interactions via ROS/Notch/Nodal Signaling. Marc L. Sprouse, et al. Int J Mol Sci. 2019 Apr;20(8):1916. PMC6514876, F10
Possible Homo sapiens genes, matched automatically to the figure's text: CRIPTO, NODAL, NOTCH1

Caption: Model outlining biomarkers and pathways between CTCs and PMN-MDSCs interactions (CTC/PMN-MDSC cluster) isolated from blood of metastatic cancer patients. Large red arrow shows PMN-MDSC-secreted ROS affecting CTC-associated Nrf2/Notch1/Nodal pathway. Small black arrows refer to induction of CTC Nrf2-ARE, Notch1 and Nodal gene expression, respectively.
